Functional link among PGE limitation, mitochondrial dysfunction, and the developmental response of etiolated seedlings
Role of plastids and mitochondria in the early development of seedlings in dark growth conditions. Salek Ahmed Sajib, et al. Front Plant Sci. 2023;14(10):1272822. PMC10570830, F3

Functional link among PGE limitation, mitochondrial dysfunction, and the developmental response of etiolated seedlings. Under PGE-limited conditions (in the presence of rifampicin/spectinomycin) or under mitochondrial dysfunction (rpoTmp mutant), mitochondrial stress marker genes are induced at the transcript level. The expression of the nuclear stress markers is independent of the GUN1 (plastidial) and ANAC017 (mitochondrial) retrograde pathways in the PGE-limited conditions but is dependent on the ANAC017 retrograde pathway in the mitochondrial dysfunction condition. In mitochondrial stress conditions, the ER-localized ANAC017 proteins are cleaved and released for migration into the nucleus and transcriptional regulation. Under both plastidial and mitochondrial dysfunctional conditions, expression of AOX is increased at the mRNA and protein levels; consequently, the AOX-dependent respiratory capacity is also induced. Under PGE-limited conditions, ROS is significantly induced, particularly in the absence of AOX. A developmental response (twisting phenotype) that requires functional AOX is induced as an ultimate effect in both organellar dysfunction conditions. Whether the developmental response in PGE-limited conditions is induced directly by plastid signals or via mitochondria by AOX-generated signals is still a matter of investigation.

Automatic matches of the figure's words to Homo sapiens gene names (unchecked): PAEP, PREP, PTPN22, KCNJ1, KCNJ10, KCNJ11, KCNJ12, KCNJ13, KCNJ14, KCNJ15, KCNJ16, KCNJ18, KCNJ2, KCNJ3, KCNJ4, KCNJ5, KCNJ6, KCNJ8, KCNJ9, KCNK1, KCNK10, KCNK12, KCNK13, KCNK15, KCNK16, KCNK17, KCNK18, KCNK2, KCNK3, KCNK4, KCNK5, KCNK6, KCNK7, KCNK9, KCNT1, KCNT2, KCNMA1, KCNN1, KCNN2, KCNN3, KCNN4, KCNU1, KCNA1, KCNA10, KCNA2, KCNA3, KCNA4, KCNA5, KCNA6, KCNA7, KCNB1, KCNB2, KCNC1, KCNC2, KCNC3, KCNC4, KCND1, KCND2, KCND3, KCNF1, KCNG1, KCNG2, KCNG3, KCNG4, KCNQ1, KCNQ2, KCNQ3, KCNQ4, KCNQ5, KCNS1, KCNS2, KCNS3, KCNV1, KCNV2, KCNH1, KCNH2, KCNH3, KCNH4, KCNH5, KCNH6, KCNH7, KCNH8, ATP8A2, ACOX1
